Alpha-ribazole biosynthesis in Desulforamulus reducens (strain ATCC BAA-1160 / DSM 100696 / MI-1) (Desulfotomaculum reducens)

Class: Nucleoside biosynthesis

Sub-pathway: alpha-ribazole from 5,6-dimethylbenzimidazole
Step 1 of 2: Nicotinate-nucleotide--dimethylbenzimidazole phosphoribosyltransferase, gene cobT (Dred_2728), UniProt A4J829, EC 2.4.2.21
  5,6-dimethylbenzimidazole + nicotinate beta-D-ribonucleotide = alpha-ribazole 5'-phosphate + nicotinate + H(+) [RHEA:11196]
  Function: Catalyzes the synthesis of alpha-ribazole-5'-phosphate from nicotinate mononucleotide (NAMN) and 5,6-dimethylbenzimidazole (DMB).
  Evidence for the pathway: by sequence model
